Class: G protein-coupled receptor

Ligands:
1. Endogenous: UDP (agonist, full agonist; pEC50 7.1; human; PMID 19759354)
2. Endogenous: UDP (agonist, full agonist; pIC50 6.5; rat; PMID 18252808)
3. Endogenous: UDP N-acetyl-glucosamine (agonist, full agonist; pEC50 7.0; mouse; PMID 11735218)
4. Endogenous: UDP N-acetyl-glucosamine (agonist, full agonist; pEC50 6.8; rat; PMID 11735218)
5. Endogenous: UDP-galactose (agonist, full agonist; pEC50 7.6; mouse; PMID 11735218)
6. Endogenous: UDP-galactose (agonist, full agonist; pEC50 7.0; human; PMID 10753868)
7. Endogenous: UDP-galactose (agonist, full agonist; pEC50 7.1; rat; PMID 11735218)
8. Endogenous: UDP-glucose (agonist, full agonist; pIC50 7.1; human; PMID 19339661)
9. Endogenous: UDP-glucose (agonist, full agonist; pEC50 7.7; mouse; PMID 11735218)
10. Endogenous: UDP-glucose (agonist, full agonist; pEC50 7.6; rat; PMID 11735218)
11. Endogenous: UDP-glucuronic acid (agonist, full agonist; pEC50 7.2; mouse; PMID 11735218)
12. Endogenous: UDP-glucuronic acid (agonist, full agonist; pEC50 7.0; rat; PMID 11735218)
13. α,β-difluoromethylene-UDP (agonist, selective; pEC50 7.2; human; PMID 19902968)
14. α.β-methylene-2-thio-UDP (agonist, full agonist, selective; pEC50 9.0; human; PMID 19902968)
15. 2-thio-UDP (agonist, full agonist, selective; pEC50 8.7; human; PMID 19902968)
16. MRS2690 (agonist; pEC50 6.6-7.3; human; PMID 17407275, 22825617)
17. MRS2802 (agonist; pEC50 7.2; human; PMID 19902968)
18. MRS2905 (agonist, selective; pEC50 9.0; human; PMID 21484092)
19. MRS4183 (agonist, selective; pEC50 9.0; human; PMID 26303895)
20. UDP N-acetyl-glucosamine (agonist, full agonist; pEC50 6.0; human; PMID 19339661)
21. UDP-glucuronic acid (agonist, full agonist; pEC50 7.2; human; PMID 19339661)
22. MRS4174 (antagonist, selective; pKi 10.1; human; PMID 25299434)
23. MRS4458 (antagonist; pIC50 6.8; human; PMID 29767967)
24. MRS4478 (antagonist; pIC50 6.6; human; PMID 29767967)
25. MRS4625 (antagonist, selective; pIC50 7.6; human; PMID 32551012)
26. MRS4625 (antagonist, selective; pIC50 7.5; mouse; PMID 32551012)
27. MRS4654 (antagonist, selective; pIC50 7.8; human; PMID 33787273)
28. MRS4738 (antagonist, selective; pIC50 8.5; human; PMID 35113556)
29. MRS4833 (antagonist, selective; pIC50 8.2; human; PMID 37382926)
30. P2Y14R antagonist I-17 (antagonist; pIC50 9.2; human; PMID 38874515)
31. PPTN (antagonist, selective; pKi 10.1; human; PMID 23592514)
32. compound A [PMID: 40037063] (antagonist, selective; pIC50 7.6; human; PMID 40037063)

Rank order of potency: UDP= UDP-glucose (Human)
Rank order of potency: UDP= UDP-glucose (Mouse)
Rank order of potency: UDP= UDP-glucose (Rat)

Target: P2Y14 receptor
Family: P2Y receptors
Genes: human P2RY14; mouse P2ry14; rat P2ry14